# Sox15 (SRY (sex determining region Y)-box 15)

Organism: Mus musculus
Source: TRRUST v2
Content: regulatory links found by sentence-based text mining and checked by hand

Activated targets (1):
- Hrc (histidine rich calcium binding protein): PMID 15863505

Targets, direction not stated (1):
- Casp3 (caspase 3): PMID 26122848
